RISC-loading complex
Homo sapiens, CORUM

The authors demonstrated that this complex can cleave target RNA using precursor microRNA (pre-miRNA) hairpin as the source of siRNA.

Synonyms: AGO2-DICER1-TARBP2 complex
Functions: RNA binding; cytoplasm; RNA processing; RNA biosynthetic process
Cell line: HEK 293 cells
Purification: molecular sieving; pull down
Reference: PMID 16271387

Subunits (3):
- AGO2 (argonaute RISC catalytic component 2): Protein argonaute-2
- DICER1 (dicer 1, ribonuclease III): Endoribonuclease Dicer
- TARBP2 (TARBP2 subunit of RISC loading complex): RISC-loading complex subunit TARBP2
